Caption: The Metabolic Pathway for the Formation of CHB (1) and CBO (2) from BD, and the Subsequent Reactions of CBO with GSH to Form Three CBO-GSH Conjugates (3, 4, and 5)
Paper: Alcohol Dehydrogenase- and Rat Liver Cytosol-Dependent Bioactivation of 1-Chloro-2-hydroxy-3-butene to 1-Chloro-3-buten-2-one, a Bifunctional Alkylating Agent. Adnan A. Elfarra, et al. Chem Res Toxicol. ;25(11):2600-2607. PMC3522471, S1
Pathway figure: Metabolic Pathway for the Formation of CHB (1) and CBO (2) from BD, and the Subsequent Reactions of CBO with GSH to Form Three CBO-GSH Conjugates (3, 4, and 5)
